# APC
Organism: Homo sapiens
Modification: phosphorylation
Protein name: Adenomatous polyposis coli protein

Substrates and sites (the sources may list a subunit or partner of the modifying enzyme):
1. CTNNB1: Ser33 [REACH, SIGNOR, Sparser; PMID 19631635, 27768599, 11955436, 16293724, 19303846]; Ser37 [REACH, SIGNOR, Sparser; PMID 26910375, 27768599, 11955436, 16293724, 19303846]; Thr41 [BEL-Large-Corpus, HPRD, KEA, PhosphoSite, REACH, RLIMS-P, SIGNOR, Sparser, phosphoELM; PMID 11818547, 12000790, 12051714, 12114015, 11955436, 12957350, 16039586, 16293724, 16520547, 18070361, 19223551, 19303846, 19631635, 19711366, 20137080, 20140245, 20215423, 20302655, 20688898, 21329734, 21562161, 22074601, 22415718, 22662165, 23056571, 23076981, 23151663, 23552738, 23770025, 23778311, 24403311, 24913829, 24931005, 25136145, 25482131, 25546293, 25644994, 26189775, 26453498, 26892600, 26905812, 26910375, 27068260, 27098453, 27281614, 27462866, 27768599, 28430641, 28529629, 30143633, 30279527, 30605343, 32474680, 32575075, 32695004, 32814878, 33052244, 33918146]
2. LRP6: Ser1490 [HPRD, KEA, PhosphoSite, REACH, SIGNOR, Sparser; PMID 16365045, 16341017, 16890161, 22357953, 33388549]
3. PSEN1: Ser353 [SIGNOR; PMID 17360711]; Ser357 [SIGNOR; PMID 17360711]
4. ROR2: Ser864 [SIGNOR; PMID 21078818]